Pathway figure: Gut microbial tryptophan metabolism
Paper: pH regulates gut bacterial tryptophan metabolism. Julius E. Brinck, et al. NPJ Biofilms Microbiomes. 2026;12(NA). PMC13039869, F6

Caption: Colonic pH varies substantially between individuals due to host, microbial, and dietary factors4. Diets high in fermentable fiber increase colonic carbohydrate availability, enhance microbial SCFA and lactate production, and contribute to a lowering of colonic pH compared with low-fiber diets. Lower colonic pH (approximately <6.5) represses tryptophanase gene expression, thereby suppressing the conversion of tryptophan to indole and increasing its availability for alternative microbial pathways, such as Stickland fermentation, which yields indolelactic acid (ILA) and indolepropionic acid (IPA). Conversely, higher colonic pH (approximately >6.5) activates the indole pathway, increasing indole production while reducing tryptophan availability for microbes using alternative metabolic routes. Note that the pH cutoff value of 6.5 shown in the figure is approximate and not a strict cutoff based on our experiments. We expect a gradual change in tryptophanase gene expression with changes in pH. In addition, increased carbohydrate availability can directly inhibit the indole pathway via carbon catabolite repression, further shifting tryptophan metabolic fluxes in favor of alternative pathways46. Figure was created with BioRender.com
